The Major Facilitator Superfamily (MFS) (TC 2.A.1) (part 2 of 15)

Transporter Classification Database family. Class 2: Electrochemical Potential-driven Transporters; subclass 2.A: Porters (uniporters, symporters, antiporters). Superfamily: Major Facilitator (MFS) Superfamily. 1028 transport systems.

2.A.1.1.50  The glucose/fructose:H+ symporter, STP13 (sugar transport protein 13). Expressed in vascular tissues and induced during programmed cell death (Norholm et al., 2006). Used to combat bacterial infection by competing with them for sugars by phosphorylation of STP13 by the BAK1 receptor kinase (Yamada et al. 2016).
Example: STP13 of Arabidopsis thaliana (Q94AZ2) [Plants]
Substrates: hydron, glucose, fructose
Protein: STP13 (Q94AZ2) - Sugar transport protein 13 - Arabidopsis thaliana (Mouse-ear cress) - 12 TMS - Cell membrane / Multi-pass membrane protein
PMIDs: 10929106, 11130714, 14593172, 14506206, 15308754, 16923188
Pfam: PF00083

2.A.1.1.51  Glucose/xylose: H+ symporter, Gsx1 (Leandro et al., 2006)
Example: Gsx1 of Candida intermedia (Q2MEV7) [yeast]
Substrates: hydron, xylose, glucose
Protein: Q2MEV7 - GXS1 - Candida intermedia - 12 TMS - Cell outer membrane / Multi-pass membrane protein
PMIDs: 16402921
Pfam: PF00083

2.A.1.1.52  The glucose transport protein, GTP1 (Skelly et al., 1994)
Example: GTP1 of Schistosoma mansoni (Q26579) [Animals]
Substrates: glucose
Protein: Q26579 - Glucose transport protein aka GTP1 - Schistosoma mansoni (Blood fluke) - 12 TMS - Membrane / Multi-pass membrane protein
PMIDs: 8307988
Pfam: PF00083

2.A.1.1.53  Myo-Inositol uptake porter, IolT1 (Km=0.2mM) (Krings et al., 2006). Can also transport D-glucose (Ikeda et al. 2011).
Example: IolT1 of Corynebacterium glutamicum (Q8NTX0) [Bacteria]
Substrates: myo-inositol, glucose
Protein: Q8NTX0 - IolT1 - Corynebacterium glutamicum (Brevibacterium flavum) - 12 TMS - Cell membrane / Multi-pass membrane protein
PMIDs: 12948626
Pfam: PF00083

2.A.1.1.54  Myo-Inositol (Km=0.45mM) uptake porter, IolT2 (Krings et al., 2006). Can not transport D-glucose (Ikeda et al. 2011).
Example: IolT2 of Corynebacterium glutamicum (Q8NL90) [Actinobacteria]
Substrates: myo-inositol
Protein: Q8NL90 - IolT2 - Corynebacterium glutamicum (Brevibacterium flavum) - 12 TMS - Plastid / Multi-pass membrane protein
PMIDs: 12948626
Pfam: PF00083

2.A.1.1.55  L-arabinose:proton symporter, AraE (Sa-Nogueira and Ramos, 1997). Also transports xylose, galactose and α-1,5 arabinobiose (Ferreira and Sá-Nogueira, 2010).
Example: AraE of Bacillus subtilis (P96710) [Bacteria]
Substrates: hydron, xylose, L-arabinopyranose, galactose
Protein: araE (P96710) - Arabinose-proton symporter - Bacillus subtilis (strain 168) - 12 TMS - Cell membrane / Multi-pass membrane protein
PMIDs: 9384377, 9045819, 9401028, 10417639
Pfam: PF00083

2.A.1.1.56  High affinity monosaccharide (KM ≈ 20 µM):H+ symporter, Stp6 (takes up glucose, 3-O-methylglucose, mannose, fructose, galactose and to a lesser extent, xylose and ribulose. (Scholz-Starke et al., 2003)
Example: Stp6 of Arabidopsis thaliana (Q9SFG0) [Plants]
Substrates: UDP-sugar, 3-O-methyl-D-glucose, xylose, glucose, galactose, mannose, fructose, ribulose
Protein: STP6 (Q9SFG0) - Sugar transport protein 6 - Arabidopsis thaliana (Mouse-ear cress) - 12 TMS - Membrane / Multi-pass membrane protein
PMIDs: 12529516, 11130713, 16923188
Pfam: PF00083

2.A.1.1.57  High affinity (15 μM) glucose (monosaccharides including xylose):H+ symporter, MstA (Jørgensen et al., 2007).
Example: MstA of Aspergillus niger (Q8J0V1) [Fungi]
Substrates: UDP-sugar
Protein: Q8J0V1 - Monosaccharide transporter aka mstA - Aspergillus niger - 12 TMS - Cell membrane / Multi-pass membrane protein
Pfam: PF00083

2.A.1.1.58  Low affinity glucose:H+ symporter, MstC (Jørgensen et al., 2007).
Example: MstC of Aspergillus niger (Q8J0U9) [Fungi]
Substrates: glucose
Protein: Q8J0U9 - Monosaccharide transporter aka MstC - Aspergillus niger - 12 TMS - Cell membrane / Multi-pass membrane protein
Pfam: PF00083

2.A.1.1.59  The glucose transporter, GLUT10, was originally believed to be responsible for Type 2 diabetes. It is now believed to be responsible for arterial tortuosity, a rare autosomal recessive connective tissue disease (Callewaert et al., 2007). GLUT10 transports glucose and 2-deoxy glucose (Km=0.3 mM), and is inhibited by galactose and phloretin (Coucke et al., 2006).
Example: SLC2A10 of Homo sapiens [Animals]
Substrates: UDP-2-deoxyglucose, glucose
Protein: SLC2A10 (O95528) - Solute carrier family 2, facilitated glucose transporter member 10 - Homo sapiens (Human) - 10 TMS - Endomembrane system / Multi-pass membrane protein
OMIM: 208050, 606145
PMIDs: 11247674, 11592815, 14702039, 11780052, 15489334, 12941788, 16550171, 17935213
Pfam: PF00083

2.A.1.1.60  The major hexose transporter, Htr1 (mediates the active uptake of hexoses by sugar:H+ symport. Can transport glucose, 3-O-methylglucose, fructose, xylose, mannose, galactose, fucose, 2-deoxyglucose and arabinose. Confers sensitivity to galactose in seedlings. Km=20 uM for glucose) (Stadler et al., 2003; Boorer et al., 1994)
Example: Htr1 of Arabidopsis thaliana (P23586) [Plants]
Substrates: hexose
Protein: STP1 (P23586) - Sugar transport protein 1 - Arabidopsis thaliana (Mouse-ear cress) - 12 TMS - Cell membrane / Multi-pass membrane protein
PMIDs: 2209537, 11130712, 14593172, 1633849, 8051137, 7920712, 11135118, 12508063, 12972665, 15308754, 16923188, 17869214, 18433157, 19245862
Pfam: PF00083

2.A.1.1.61  High affinity monosaccharide (Km = 25 µM) transporter (takes up glucose, galactose, mannose, xylose and 3-O-methylglucose, but not fructose and ribose), STP11 (expressed in pollen tubes) (Schneidereit et al., 2005). This protein is also called Sugar Transport Protein (STP). Expression profiles of homologues in cabbage have been studied (Zhang et al. 2019).
Example: STP11 of Arabidopsis thaliana (Q9FMX3) [Plants]
Substrates: UDP-sugar
Protein: STP11 (Q9FMX3) - Sugar transport protein 11 - Arabidopsis thaliana (Mouse-ear cress) - 12 TMS - Cell membrane / Multi-pass membrane protein
PMIDs: 15565288, 9501997, 16923188
Pfam: PF00083

2.A.1.1.62  High affinity (0.24mM) plasma membrane myoinositol-specific H+ symporter, INT4 (Schneider et al., 2006)
Example: INT4 of Arabidopsis thaliana (O23492) [Plants]
Substrates: myo-inositol
Protein: INT4 (O23492) - Inositol transporter 4 - Arabidopsis thaliana (Mouse-ear cress) - 12 TMS - Cell membrane / Multi-pass membrane protein
PMIDs: 16603666, 9461215, 10617198, 14593172, 16923188
Pfam: PF00083

2.A.1.1.63  Low affinity inositol (myoinsoitol (Km = 1 mM), scylloinositol, d-chiroinositol and mucoinositol):H+ symporter (expressed in the anther tapetum, the vasculature, and the leaf mesophyll (Schneider et al., 2007)
Example: INT2 of Arabidopsis thaliana (Q9C757) [Plants]
Substrates: hydron, validamycin A, muco-inositol, myo-inositol, scyllo-inositol
Protein: INT2 (Q9C757) - Probable inositol transporter 2 - Arabidopsis thaliana (Mouse-ear cress) - 12 TMS - Membrane / Multi-pass membrane protein
PMIDs: 16603666, 11130712, 14593172, 16923188
Pfam: PF00083

2.A.1.1.64  The hexose sensor, Hxs1 (believed to be non-transporting) (Stasyk et al., 2008)
Example: Hxs1 of Hansenula polymorpha (B1PM37) [Yeast]
Substrates: hexose
Protein: B1PM37 - Hxs1 - Pichia angusta (Yeast) (Hansenula polymorpha) - 12 TMS - Cytoplasmic vesicle / Multi-pass membrane protein
PMIDs: 18310355
Pfam: PF00083

2.A.1.1.65  Glucose permease GlcP (Pimentel-Schmitt et al., 2008) (most similar to 2.A.1.1.32)
Example: GlcP of Mycobacterium smegmatis (A0QZX3) [Bacteria]
Substrates: glucose
Protein: A0QZX3 - GlcP - Mycobacterium smegmatis (strain ATCC 700084 / mc(2)155) - 12 TMS - Cytoplasmic vesicle / Multi-pass membrane protein
Pfam: PF00083

2.A.1.1.66  The tonoplast H+:Inositol symporter 1, Int1 (mediates efflux from the tonoplast to the cytoplasm (Schneider et al., 2008) (most similar to 2.A.1.1.63 and 2.A.1.1.62).
Example: Int1 of Arabidopsis thaliana (Q8VZR6) [Plants]
Substrates: myo-inositol
Protein: INT1 (Q8VZR6) - Inositol transporter 1 - Arabidopsis thaliana (Mouse-ear cress) - 12 TMS - Membrane / Multi-pass membrane protein
PMIDs: 16603666, 10617197, 14593172, 16923188
Pfam: PF00083

2.A.1.1.67  Glucose/xylose facilitator-1, GXF1 (functions by sugar uniport; low affinity (Leandro et al., 2008)
Example: GXF1 of Candida intermedia (Q2MDH1) [Yeast]
Substrates: xylose, glucose
Protein: Q2MDH1 - Glucose/xylose facilitator 1 aka Gxf1 - Candida intermedia - 12 TMS - Cell outer membrane / Multi-pass membrane protein
PMIDs: 16402921
Pfam: PF00083

2.A.1.1.68  The Glucose Transporter/Sensor Rgt2
Example: Rgt2 Pichia stipitis (A3M0N3) [Yeast]
Substrates: glucose
Protein: A3M0N3 - Glucose transporter/sensor - Pichia stipitis (Yeast) - 12 TMS
PMIDs: 17334359
Pfam: PF00083

2.A.1.1.69  Sugar & polyol transporter 1 (SPT1): broad specificity; takes up glucose (Schilling and Oesterhelt, 2007). Loss of the first 3 TMSs of the 12 TMSs does not prevent sugar uptake or sugar recognition but lowers substrate affinity & transport rate, and abolished H+ symport (Schilling and Oesterhelt, 2007).
Example: SPT1 of Galdieria sulphuraria (A1Z264) [Red algae]
Substrates: glucose
Protein: A1Z264 - SPT1 - Galdieria sulphuraria GN=SPT1 PE=2 SV=1 - 12 TMS - Membrane / Multi-pass membrane protein
PMIDs: 17497961
Pfam: PF00083

2.A.1.1.70  MFS Permease
Example: MFS Permease of Phaeosphaeria nodurum [Fungi]
Protein: Q0ULF7 - Putative uncharacterized protein - Phaeosphaeria nodorum (strain SN15 / ATCC MYA-4574 / FGSC 10173) (Glume blotch fungus) - 12 TMS

2.A.1.1.71  Hexose (glucose) transporter, GT4 (D2) (almost identical to 2.A.1.1.16). The L. infantum ortholog (A4I8N6) is 95% identical to this protein and is the dominant protein in the plasma membrane of this organims (Oliveira et al. 2020).
Example: Hexose transporter, GT4 of Leishmania mexicana (B1PLM1) [Trypanosomatidae]
Substrates: glucose
Protein: B1PLM1 - Hexose transporter - Leishmania mexicana - 12 TMS - Cell membrane / Multi-pass membrane protein
PMIDs: 19017272
Pfam: PF00083

2.A.1.1.72  The kidney basolateral urate efflux transporter (SLC2A9, URATv1 or GLUT9) (orthologue of 2.A.1.1.47) (Anzai et al., 2008). Human SLC2A9a and SLC2A9b isoforms mediate electrogenic transport of urate with different characteristics in the presence of hexoses (Witkowska et al., 2012). It transports hexoses, glucose and fructose, but not galactose, at a rate 50-fold slower than urate the latter by a uniport mechanism, thus catalyzing uptake as well as efflux. The ITM2B protein Q9Y287; 266 aas and 1 TMS) inhibits urate uptake and stimulates efflux (Mandal and Mount 2019). GLUT9's transcription is regulated by a hepatocyte nuclear factor, HNF4α (Prestin et al. 2014). Residues involved in urate transport have been identified (Long et al. 2017). Pathogenic variants of SLC22A12 (URAT1) and SLC2A9 (GLUT9) can give rise to renal hypouricemia (Perdomo-Ramirez et al. 2023). The structural basis for the transport and substrate selection have been described (He et al. 2024). Cryo-EM structures of human URAT1(R477S), its complex with urate, and its closely related homolog OAT4 have been determined. URAT1(R477S) and OAT4 exhibit major facilitator superfamily (MFS) folds with outward- and inward-open conformations, respectively. Structural comparison reveals a 30° rotation between the N-terminal and C-terminal domains, supporting an alternating access mechanism. A conserved arginine (OAT4-Arg473/URAT1-Arg477) is found to be essential for chloride-mediated inhibition (He et al. 2024).
Example: SLC2A9 of Homo sapiens [Animals]
Substrates: 7,9-dihydro-1H-purine-2,6,8(3H)-trione, glucose, fructose
Protein: SLC2A9 (Q9NRM0) - Solute carrier family 2, facilitated glucose transporter member 9 - Homo sapiens (Human) - 12 TMS - Membrane / Multi-pass membrane protein
OMIM: 606142, 612076
PMIDs: 10860667, 15815621, 15489334, 11991658, 14739288, 18327256, 18327257, 19026395, 19926891, 21810765
Pfam: PF00083

2.A.1.1.73  Glycerol uptake permease (Glycerol:H+ symporter) Stl1. (Involved in salt stress relief) (Kayingo et al. 2009) (similar to Stl1 of S. cerevisiae (2.A.1.1.38))
Example: Stl1 of Candida albicans (Q5A8J5) [Yeast]
Substrates: hydron, glycerol
Protein: HGT10 (Q5A8J5) - Putative uncharacterized protein STL1 - Candida albicans (Yeast) - 12 TMS - Membrane / Peripheral membrane protein
PMIDs: 15123810
Pfam: PF00083

2.A.1.1.74  The putative L-rhamnose porter, RhaY
Example: RhaY of Listeria monocytogenes (Q926Q9) [Firmicutes, Actinobacteria]
Substrates: alpha-L-rhamnopyranose
Protein: Q926Q9 - Lmo2850 protein - listeria monocytogenes - 12 TMS - Membrane / Multi-pass membrane protein
PMIDs: 11679669
Pfam: PF07690

2.A.1.1.75  The fructose/xylose:H+ symporter, PMT1 (polyol monosaccharide transporter-1). Also transports other substrates at lower rates. PMT2 is largely of the same sequence and function. Both are present in pollen and young xylem cells (Klepek et al., 2005). A similar ortholog has been identifed in pollen grains of Petunia hybrida (Garrido et al. 2006).
Example: PMT1 of Arabidopsis thaliana (Q9XIH7) [Plants]
Substrates: hydron, xylose, fructose
Protein: PLT1 (Q9XIH7) - Putative polyol transporter 1 - Arabidopsis thaliana (Mouse-ear cress) - 12 TMS - Membrane / Multi-pass membrane protein
PMIDs: 10617197, 16923188
Pfam: PF00083

2.A.1.1.76  Glucose transporter, GT1. GT1, 2, and 3 are homologues. GT2 and GT3 transport ribose as well as glucose at different rates. GT3 transports ribose with 6-fold lower efficiency due to two threonines in GT3 that are alanines in GT2. They are in two loops between TMSs 3, 4, and 7, 8 (Naula et al., 2010). GT1 is expressed in the flagellar membrane and may be both a glucose transporter and sensor, allowing the parasites to enter the stationary phase when they deplete glucose although in the absence of the sensor, they lose viability (Rodriguez-Contreras et al. 2015).
Example: GT1 of Leishmania mexicana (Q9F315) [Eukaryota]
Substrates: glucose
Protein: O76486 - Glucose transporter - Leishmania mexicana - 12 TMS
PMIDs: 9786920
Pfam: PF00083

2.A.1.1.77  The D-glucose/D-ribose transporter, LmGT2 (Most similar to 1.A.1.1.18) (Naula et al., 2010).
Example: LmGT2 of Leishmania mexicana (O61059) [Protozoa]
Substrates: D-ribofuranose, D-glucopyranose
Protein: O61059 - Glucose transporter - Leishmania mexicana - 12 TMS
PMIDs: 9786920, 20601430
Pfam: PF00083

2.A.1.1.78  The glucose transporter, LmGT3 (homologous to LmGT2 (1.A.1.1.75)). Two threonine residues located in the hydrophilic loops connecting TMSs 3 & 4 and 7 & 8 of GT3 prevent transport of D-ribose. Changing these two residues to alanine (as in GT2) allows transport of ribose. Thus, loops 3-4 and 7-8 partially determine substrate specificity (Naula et al., 2010).
Example: LmGT3 of Leishmania mexicana (O61060) [Protozoa]
Substrates: glucose
Protein: O61060 - Glucose transporter - Leishmania mexicana - 12 TMS
PMIDs: 9786920, 20601430
Pfam: PF00083

2.A.1.1.79  Polyol (xylitol):H+ symporter, PLT4 (Kalliampakou et al., 2011)
Example: PLT4 of Lotus japonicus (Q1XF07) [Plants]
Substrates: xylitol
Protein: Q1XF07 - Putative polyol transporter protein 4 - Lotus japonicus - 12 TMS
Pfam: PF00083

2.A.1.1.80  Insulin-responsive facilitative glucose transporter in skeletal and cardiac muscle, adipose, and other tissues, Glut4 (GTR4; SLC2A4; 509aas). Defects in Glut4 cause noninsulin-dependent diabetes mellitus (NIDDM). Hyperinsulinemia leads to uncoupled insulin regulation of the GLUT4 glucose transporter and the FoxO1 transcription factor (Gonzalez et al., 2011). The first luminal loop confers insulin responsiveness to GLUT4 (Kim and Kandror, 2012). Exercise increases Glut4 synthesis in a process involving several protein kinases, the Glut4 enhancer factor (GEF; SLC2A4 regulator; Q9NR83), and the myocyte enhancing factor 2 (MEF2; NP_001139257). (McGee and Hargreaves 2006; Wright 2007; Zorzano et al. 2005). monoclonal antibodies against the GLUT4 inward-open and outward-open states have been isoated (Tucker et al. 2018). It is phosphoryated by protein kinase C-β, PRKCB or PKCB (Lee et al. 2015). Insulin-induced GLUT4 transport is observed in the heart and brain in addition to the skeletal muscle and adipocytes, and hormones other than insulin can enhance GLUT4 transport (Wang et al. 2020). Prolonged preoperative fasting induces postoperative insulin resistance by ER-stress mediated Glut4 down-regulation in skeletal muscle (Lin et al. 2021). GLUT4 is the primary glucose transporter in adipose and skeletal muscle tissues, and its cellular trafficking is regulated by insulin signaling. Failed or reduced plasma membrane localization of GLUT4 is associated with diabetes. The cryo-EM structures of human GLUT4 bound to a small molecule inhibitor cytochalasin B (CCB) at resolutions of 3.3 Å which exhibits an inward-open conformation. The cryo-EM structure reveals an extracellular glycosylation site and an intracellular helix that is invisible in the crystal structure of GLUT1 (Yuan et al. 2022). Tectorigenin targets PKACα to promote GLUT4 expression in skeletal muscle and improve insulin resistance in vitro and in vivo (Yao et al. 2023). Key molecular players in insulin resistance (IR) are the insulin receptor and glucose transporter 4, and certain natural products, such as lipids, phenols, terpenes, antibiotics and alkaloids have beneficial effects on IR which are named "membrane-active immunomodulators" (MAIMs) (Izbicka and Streeper 2023). An example is the medium chain fatty acid ester diethyl azelate (DEA), which increases the fluidity of plasma membranes with subsequent downstream effects on cellular signaling and improves the symptoms of IR. The intracellular helical bundle of human glucose transporter GLUT4 is important for complex formation with ASP (Huang et al. 2023). Diabetes-induced electrophysiological alterations on neurosomes in ganglia of the peripheral nervous system have been reported (Leal-Cardoso et al. 2023). Regulated dynamic subcellular GLUT4 localization has been revealed by proximal proteome mapping in human muscle cells (Ray et al. 2023). In goats, this system is closely associate with lipid metabolism (Zhang et al. 2024). New compounds lowered the systolic blood pressure (from 149 to 120 mmHg), but only LQM312 and LQM319 improved the metabolic state of hypoxic cardiomyocytes mediated by GLUT1 and GLUT4 (Hernández-Serda et al. 2024). In silico studies suggested that Captopril and LQM312 mimic the interaction with the AMPK γ-subunit. Therefore, these compounds could activate AMPK, promoting the GLUT4 trafficking signaling pathway (Hernández-Serda et al. 2024). Indian lychee honey ameliorates hepatic glucose uptake by regulating the ChREBP/Glut4 axis under insulin-resistant conditions (Ghosh et al. 2025). Insulin-regulated glucose uptake is a central mechanism in maintaining systemic glucose homeostasis, primarily in skeletal muscle and adipose tissue. This process relies on the insulin-stimulated translocation of GLUT4 from specialized intracellular compartments, known as GLUT4 storage vesicles (GSVs), to the plasma membrane. Disruption of this pathway is a hallmark of insulin resistance and a key contributor to the pathogenesis of type 2 diabetes. Critical insights into both the insulin signalling cascades and the complex biogenesis, as well as the trafficking and fusion dynamics of GSVs have been revealed. This review synthesizes the current understanding of the molecular mechanisms governing GSV mobilization and membrane fusion, highlighting key regulatory nodes that may become dysfunctional in metabolic disease (Drobiova et al. 2025). Changing only the number of fusion sites available for GLUT4-containing vesicles as a function of insulin is sufficient to explain experimental observations concerning its transfer from internal sites to the plasma membrane (Sherlock et al. 2025). Thus, the activity of the fusion sites could be the primary determinant of the dynamics of GLUT4.
Example: SLC2A4 of Homo sapiens [Animals]
Substrates: glucose
Protein: SLC2A4 (P14672) - Solute carrier family 2, facilitated glucose transporter member 4 - Homo sapiens (Human) - 12 TMS - Endomembrane system / Multi-pass membrane protein
PMIDs: 2656669, 1397719, 15489334, 7916714, 8300557, 11842083, 16647043, 19349973, 1918382, 1756912, 1521731, 17382906
Pfam: PF00083

2.A.1.1.81  The glucose uptake porter, GluP (Araki et al., 2011).
Example: GluP of Rhodococcus jostii (Q0SE66) [Bacteria]
Substrates: glucose
Protein: Q0SE66 - Sugar transporter, MFS superfamily protein - Rhodococcus sp. (strain RHA1) - 12 TMS
PMIDs: 17030794
Pfam: PF00083

2.A.1.1.82  The cellobiose/cellotriose/cellotetraose/latose/cellodextrin transporter, Cdt-1 of 579 aas and 12 TMSs. It is a proton symporter with a Km of about 4 μM (Galazka et al., 2010).
Example: Cdt-1 of Neurospora crassa (Q7SCU1) [Fungi]
Substrates: cellodextrin, cellobiose
Protein: cdt-1 (Q7SCU1) - Putative uncharacterized protein - Neurospora crassa (strain ATCC 24698 / 74-OR23-1A / CBS 708.71 / DSM 1257 / FGSC 987) - 12 TMS
PMIDs: 12712197
Pfam: PF00083

2.A.1.1.83  The cellobiose/cellotriose/cellodextrin/lactose transporter, Cdt-2, of 525 aas and 12 TMSs. It functions by facilitated diffusion but with low efficiency and high affinity (Km = 3 μM). Mutations can increase its activity substantially (Lian et al. 2014). It appears to be capable of catalyzing efflux of 2'-fucosyllactose (2'FL), the most abundant oligosaccharide in human breast milk, following genetic engineering (Hollands et al. 2019). It may also take up lactose (Tamayo et al. 2024).
Example: Cdt2 of Neurospora crassa (Q7SD12) [Fungi]
Substrates: cellodextrin, cellobiose, alpha-lactose
Protein: cdt-2 (Q7SD12) - Putative uncharacterized protein - Neurospora crassa (strain ATCC 24698 / 74-OR23-1A / CBS 708.71 / DSM 1257 / FGSC 987) - 12 TMS
PMIDs: 12712197
Pfam: PF00083

2.A.1.1.84  The heteromeric TMT1/TMT2 glucose/sucrose:H+ antiporter. Catalyzes glucose/sucrose antiport into vacuoles (Schulz et al., 2011).
Example: The TMT1/2 sugar:H+ anti-porter of Arabidopsis thaliana. TMT1 (Q96290). TMT2 (Q8LPQ8). [Plants]
Substrates: sucrose, glucose
Proteins: MSSP1 (Q96290) - Monosaccharide-sensing protein 1 - Arabidopsis thaliana (Mouse-ear cress); MSSP2 (Q8LPQ8) - Monosaccharide-sensing protein 2 - Arabidopsis thaliana (Mouse-ear cress) - 11 TMS - Membrane / Multi-pass membrane protein
PMIDs: 11130712, 16923188, 19376835, 10617198, 14593172
Pfam: PF00083

2.A.1.1.85  Zebrafish Slc2A10 (Glut10) facilitative glucose transporter.
Example: Zebrafish Glut10 of Danio rerio (A8KB28) [Animals]
Substrates: glucose
Protein: slc2a10 (A8KB28) - Solute carrier family 2, facilitated glucose transporter member 10 - Danio rerio (Zebrafish) (Brachydanio rerio) - 12 TMS
Pfam: PF00083

2.A.1.1.86  The sea bream facilitative glucose transporter 1 (GLUT1) (Balmaceda-Aguilera et al., 2012).
Example: Glut1 of Sparus aurata (H9BPB6) [Animals]
Substrates: glucose
Protein: H9BPB6 - GLUT1 - Sparus aurata (Gilthead sea bream) - 12 TMS

2.A.1.1.87  solute carrier family 2, member 12, Glut12 of 617 aas and 12 TMSs. In contrast to most mammalian members of this family, this protein has been reported to be a glucose:proton symporter (Wilson-O'Brien et al. 2010).
Example: SLC2A12 of Homo sapiens [Animals]
Substrates: glucose
Protein: SLC2A12 (Q8TD20) - Solute carrier family 2, facilitated glucose transporter member 12 - Homo sapiens (Human) - 12 TMS - Endomembrane system / Multi-pass membrane protein
PMIDs: 11832379, 14702039, 14574404, 15489334
Pfam: PF00083

2.A.1.1.88  solute carrier family 2 (facilitated glucose transporter), member 6
Example: SLC2A6 of Homo sapiens [Animals]
Substrates: glucose
Protein: SLC2A6 (Q9UGQ3) - Solute carrier family 2, facilitated glucose transporter member 6 - Homo sapiens (Human) - 12 TMS - Cell membrane / Multi-pass membrane protein
PMIDs: 10970791, 14702039, 16303743, 15164053, 15489334, 18691976
Pfam: PF00083

2.A.1.1.89  Solute carrier family 2, facilitated glucose transporter member 8 (Glucose transporter type 8) (GLUT-8) (Glucose transporter type X1)
Example: SLC2A8 of Homo sapiens [Animals]
Substrates: glucose
Protein: SLC2A8 (Q9NY64) - Solute carrier family 2, facilitated glucose transporter member 8 - Homo sapiens (Human) - 12 TMS - Cell membrane / Multi-pass membrane protein
PMIDs: 10821868, 10671487, 15164053, 15489334
Pfam: PF00083

2.A.1.1.90  Solute carrier family 2, facilitated glucose transporter member 14 (Glucose transporter type 14) (GLUT-14)
Example: SLC2A14 of Homo sapiens [Animals]
Substrates: glucose
Protein: SLC2A14 (Q8TDB8) - Solute carrier family 2, facilitated glucose transporter member 14 - Homo sapiens (Human) - 12 TMS - Membrane / Multi-pass membrane protein
PMIDs: 12504846, 14702039, 17974005, 15489334
Pfam: PF00083

2.A.1.1.91  Solute carrier family 2, facilitated glucose transporter member 3 (Glucose transporter type 3, brain) (GLUT-3 or GLUT3). It mediates the facilitative uptake of glucose, 2-deoxyglucose, galactose, mannose, xylose and fucose, and probably dehydroascorbate, but not fructose (Seatter et al. 1998, Deng et al. 2015). GLUT3, a key neuronal transporter, exhibits multiple intermediate states (Sun and Zheng 2019). SLC2A3 may play a role in the progression of colorectal cancer (CRC) by regulating the epithelial-mesenchymal transition (EMT) classical pathway as well as PD-L1 mediated immune responses (Gao et al. 2021). GLUT3 is consistently upregulated in actively proliferating human oral squamous cell carcinoma cells (Paolini et al. 2022). GLUT-1 and GLUT-3 play roles in the development of some types of malignant tumors including glioblastoma, and expression of both is regulated by miRNAs (Beylerli et al. 2022). The overexpression of GLUT3 or GLUT1 may be monitored alone or in combination (GLUT1/GLUT3 ratio) as a biomarker for preeclampsia onset, phenotype, and progression (Agbani et al. 2023). Several GLUT isoforms, especially GLUT1 and GLUT3 in humans, are overexpressed in many tumors, and inhibitors have been identified (Kawatani and Osada 2025).
Example: SLC2A3 of Homo sapiens [Animals]
Substrates: dehydroascorbic acid, glucosamine, fucose, 2-deoxy-D-glucose, xylose, glucose, galactose, mannose
Protein: SLC2A3 (P11169) - Solute carrier family 2, facilitated glucose transporter member 3 - Homo sapiens (Human) - 12 TMS - Membrane / Multi-pass membrane protein
Structures: 4ZW9, 4ZWB, 4ZWC, 5C65
PMIDs: 3170580, 14702039, 15489334, 9477959, 19413330, 21269460
Pfam: PF00083

2.A.1.1.92  Inner membrane metabolite transport protein YdjE
Example: YdjE of E. coli [Bacteria]
Substrates: metabolite
Protein: ydjE (P38055) - Inner membrane metabolite transport protein YdjE - Escherichia coli (strain K12) - 12 TMS - Cell inner membrane / Multi-pass membrane protein
PMIDs: 9097039, 9278503, 16738553, 2670682, 7984428, 15919996
Pfam: PF00083

2.A.1.1.93  Vacuolar protein sorting-associated protein 73
Example: VPS73 of Saccharomyces cerevisiae [Fungi]
Protein: VPS73 (P53142) - Vacuolar protein sorting-associated protein 73 - Saccharomyces cerevisiae (strain ATCC 204508 / S288c) (Baker's yeast) - 12 TMS - Mitochondrion membrane / Multi-pass membrane protein
PMIDs: 9169869, 9290212, 9046090, 12134085, 14576278, 16847258, 18407956
Pfam: PF00083

2.A.1.1.94  Putative metabolite transport protein YDL199C
Example: YDL199C of Saccharomyces cerevisiae [Fungi]
Substrates: metabolite
Protein: YDL199C (Q12407) - Putative metabolite transport protein YDL199C - Saccharomyces cerevisiae (strain ATCC 204508 / S288c) (Baker's yeast) - 11 TMS - Membrane / Multi-pass membrane protein
PMIDs: 8533471, 9046097, 9169867, 16847258, 18407956
Pfam: PF00083

2.A.1.1.95  Inner membrane metabolite transport protein YgcS
Example: YgcS of E. coli [Bacteria]
Substrates: metabolite
Protein: ygcS (Q46909) - Inner membrane metabolite transport protein YgcS - Escherichia coli (strain K12) - 12 TMS - Cell inner membrane / Multi-pass membrane protein
PMIDs: 9278503, 16738553, 15919996
Pfam: PF00083

2.A.1.1.96  Probable metabolite transport protein YBR241C
Example: YBR241C of Saccharomyces cerevisiae [Fungi]
Substrates: metabolite
Protein: YBR241C (P38142) - Probable metabolite transport protein YBR241C - Saccharomyces cerevisiae (strain ATCC 204508 / S288c) (Baker's yeast) - 12 TMS - Vacuole membrane / Multi-pass membrane protein
PMIDs: 7813418, 17322287, 14562095, 16847258
Pfam: PF00083

2.A.1.1.97  Sugar transporter ERD6 (Early-responsive to dehydration protein 6) (Sugar transporter-like protein 1)
Example: ERD6 of Arabidopsis thaliana [Plants]
Substrates: UDP-sugar
Protein: ERD6 (O04036) - Sugar transporter ERD6 - Arabidopsis thaliana (Mouse-ear cress) - 12 TMS - Membrane / Multi-pass membrane protein
PMIDs: 9545564, 11130712, 14593172, 16923188, 19376835
Pfam: PF00083

2.A.1.1.98  Sugar transporter ERD6-like 6, ERD6L6, of 487 aas and 12 TMSs. It is 92% identical to ERD6L4 (488 aas and 12 TMSs) of A. thaliana, and ERD6-like 4 is candidate gene for foliar water-soluble carbohydrate accumulation in Trifolium repens (Pearson et al. 2022). Vacuolar sugar transporter EARLY RESPONSE TO DEHYDRATION 6-LIKE4 affects fructose signaling and plant growth (Khan et al. 2023). Regulation of intracellular sugar homeostasis is maintained by regulation of activities of sugar import and export proteins residing at the tonoplast. ERDL4 protein resides in the vacuolar membrane in Arabidopsis thaliana. Gene expression and subcellular fractionation studies indicated that ERDL4 participates in fructose allocation across the tonoplast, and modification of cytosolic fructose levels influences plant organ development and stress tolerance (Khan et al. 2023). .
Example: At1g75220 of Arabidopsis thaliana [Plants]
Substrates: UDP-sugar, fructose
Protein: At1g75220 (Q9FRL3) - Sugar transporter ERD6-like 6 - Arabidopsis thaliana (Mouse-ear cress) - 12 TMS - Membrane / Multi-pass membrane protein
PMIDs: 11130712, 14593172, 16923188
Pfam: PF00083

2.A.1.1.99  Facilitated trehalose transporter Tret1-1 (DmTret1-1); transports trehalose with a Km of 11 mM (Kanamori et al. 2010). Tret1 orthologs of other insects examined have differing Km values (Apis mellifera, 9 mM; Anopheles gambiae, 46 mM, and Bombyx mori, 72 mM).
Example: Tret1-1 of Drosophila melanogaster [Animals]
Substrates: alpha,alpha-trehalose
Protein: Tret1 (A1Z8N1) - Trehalose transporter 1 - Drosophila melanogaster (Fruit fly) - 12 TMS - Cell membrane / Multi-pass membrane protein
PMIDs: 20035867, 10731132, 12537572, 18327897
Pfam: PF00083

2.A.1.1.100  Probable metabolite transport protein YFL040W
Example: YFL040W of Saccharomyces cerevisiae [Fungi]
Substrates: metabolite
Protein: YFL040W (P43562) - Probable metabolite transport protein YFL040W - Saccharomyces cerevisiae (strain ATCC 204508 / S288c) (Baker's yeast) - 12 TMS - Membrane / Multi-pass membrane protein
PMIDs: 7670463, 16847258
Pfam: PF00083

2.A.1.1.101  Probable metabolite transport protein YDR387C
Example: YDR387C of Saccharomyces cerevisiae [Fungi]
Substrates: metabolite
Protein: YDR387C (Q04162) - Probable metabolite transport protein YDR387C - Saccharomyces cerevisiae (strain ATCC 204508 / S288c) (Baker's yeast) - 12 TMS - Membrane / Multi-pass membrane protein
PMIDs: 9169867, 16847258, 18407956
Pfam: PF00083

2.A.1.1.102  Plastidic glucose transporter 4 (AtpGlcT)
Example: At5g16150 of Arabidopsis thaliana [Plants]
Substrates: glucose
Protein: At5g16150 (Q56ZZ7) - Plastidic glucose transporter 4 - Arabidopsis thaliana (Mouse-ear cress) - 12 TMS - Plastid / Multi-pass membrane protein
PMIDs: 11130714, 14593172, 10810150, 16923188, 19376835
Pfam: PF00083

2.A.1.1.103  D-xylose-proton symporter-like 3, chloroplastic
Example: At5g59250 of Arabidopsis thaliana [Plants]
Substrates: xylose
Protein: At5g59250 (Q0WWW9) - D-xylose-proton symporter-like 3, chloroplastic - Arabidopsis thaliana (Mouse-ear cress) - 12 TMS - Plastid / Multi-pass membrane protein
PMIDs: 10048488, 12177442, 12938931, 12766230, 15028209, 16923188, 18431481
Pfam: PF00083

2.A.1.1.104  Myo-inositol transporter 2
Example: ITR2 of Saccharomyces cerevisiae [Fungi]
Substrates: myo-inositol
Protein: ITR2 (P30606) - Myo-inositol transporter 2 - Saccharomyces cerevisiae (strain ATCC 204508 / S288c) (Baker's yeast) - 12 TMS - Cell membrane / Multi-pass membrane protein
PMIDs: 2040626, 7502582, 9169874, 16233524, 12748633, 14562106, 16847258
Pfam: PF00083

2.A.1.1.105  Hexose transporter HXT11 (Low-affinity glucose transporter LGT3)
Example: HXT11 of Saccharomyces cerevisiae [Fungi]
Substrates: hexose
Protein: HXT11 (P54862) - Hexose transporter HXT11 - Saccharomyces cerevisiae (strain ATCC 204508 / S288c) (Baker's yeast) - 12 TMS - Membrane / Multi-pass membrane protein
PMIDs: 8810044, 9169874, 16847258
Pfam: PF00083

2.A.1.1.106  Probable metabolite transport protein CsbC
Example: CsbC of Bacillus subtilis [Bacilli]
Substrates: metabolite
Protein: csbC (P46333) - Probable metabolite transport protein CsbC - Bacillus subtilis (strain 168) - 12 TMS - Cell membrane / Multi-pass membrane protein
PMIDs: 7584049, 9384377, 10376822
Pfam: PF00083

2.A.1.1.107  Hexose transporter HXT15
Example: HXT15 of Saccharomyces cerevisiae [Fungi]
Substrates: hexose
Protein: HXT15 (P54854) - Hexose transporter HXT15 - Saccharomyces cerevisiae (strain ATCC 204508 / S288c) (Baker's yeast) - 12 TMS - Membrane / Multi-pass membrane protein
PMIDs: 8896264, 9169867, 16847258
Pfam: PF00083

2.A.1.1.108  Low-affinity glucose transporter HXT1 of 570 aas and 12 TMSs. Substitutions of equivalent salt bridge-forming residues in Hxt1, Rgt2, and Glut4 are predicted to lock them in an inward-facing conformation but lead to different functional consequences. The salt bridge networks in yeast and human glucose transporters and yeast glucose receptors may play different roles in maintaining their structural and functional integrity (Kim et al. 2023).
Example: HXT1 of Saccharomyces cerevisiae [Fungi]
Substrates: glucose
Protein: HXT1 (P32465) - Low-affinity glucose transporter HXT1 - Saccharomyces cerevisiae (strain ATCC 204508 / S288c) (Baker's yeast) - 12 TMS - Membrane / Multi-pass membrane protein
PMIDs: 2046678, 8417358, 8091229, 14562106, 12872131, 16847258, 17330950, 17287358, 18407956
Pfam: PF00083

2.A.1.1.109  Hexose transporter HXT14
Example: HXT14 of Saccharomyces cerevisiae [Fungi]
Substrates: hexose
Protein: HXT14 (P42833) - Hexose transporter HXT14 - Saccharomyces cerevisiae (strain ATCC 204508 / S288c) (Baker's yeast) - 12 TMS - Membrane / Multi-pass membrane protein
PMIDs: 7502583, 9169873, 16847258
Pfam: PF00083

2.A.1.1.110  Hexose transporter HXT13
Example: HXT13 of Saccharomyces cerevisiae [Fungi]
Substrates: hexose
Protein: HXT13 (P39924) - Hexose transporter HXT13 - Saccharomyces cerevisiae (strain ATCC 204508 / S288c) (Baker's yeast) - 12 TMS - Membrane / Multi-pass membrane protein
PMIDs: 9169868, 17322287, 16847258
Pfam: PF00083

2.A.1.1.111  High-affinity glucose transporter HXT2. Asp340 and Asn331 in part determine the high glucose affinity (Kasahara et al. 2007; Kasahara and Kasahara 2010).
Example: HXT2 of Saccharomyces cerevisiae [Fungi]
Substrates: glucose
Protein: HXT2 (P23585) - High-affinity glucose transporter HXT2 - Saccharomyces cerevisiae (strain ATCC 204508 / S288c) (Baker's yeast) - 12 TMS - Membrane / Multi-pass membrane protein
PMIDs: 2233722, 9169872, 11875433, 16847258, 17330950, 18407956
Pfam: PF00083

2.A.1.1.112  High-affinity glucose transporter Ght1 (Hexose transporter 1)
Example: Ght1 of Schizosaccharomyces pombe [Yeast]
Substrates: glucose
Protein: ght1 (Q9P3U6) - High-affinity glucose transporter ght1 - Schizosaccharomyces pombe (strain 972 / ATCC 24843) (Fission yeast) - 12 TMS - Membrane / Multi-pass membrane protein
PMIDs: 9090050, 11859360
Pfam: PF00083

2.A.1.1.113  Putative metabolite transport protein YyaJ
Example: YyaJ of Bacillus subtilis [Bacilli]
Substrates: metabolite
Protein: yyaJ (P37514) - Putative metabolite transport protein YyaJ - Bacillus subtilis (strain 168) - 11 TMS - Cell membrane / Multi-pass membrane protein
PMIDs: 7584024, 8011666, 9384377, 19383706
Pfam: PF00083

2.A.1.1.114  Putative metabolite transport protein YaaU
Example: YaaU of Escherichia coli [Bacteria]
Substrates: metabolite
Protein: yaaU (P31679) - Putative metabolite transport protein YaaU - Escherichia coli (strain K12) - 12 TMS - Cell inner membrane / Multi-pass membrane protein
PMIDs: 1630901, 9278503, 16738553
Pfam: PF00083

2.A.1.1.115  Putative metabolite transport protein YdjK
Example: YdjK of Escherichia coli [Bacteria]
Substrates: metabolite
Protein: ydjK (P76230) - Putative metabolite transport protein YdjK - Escherichia coli (strain K12) - 12 TMS - Cell inner membrane / Multi-pass membrane protein
PMIDs: 9097039, 9278503, 16738553
Pfam: PF07690

2.A.1.1.116  Arabinose/xylose transporter, AraE (Wang et al. 2013).
Example: AraE of Coynebacterium glutamicum [Actinobacteria]
Substrates: xylose, arabinose
Protein: C4B4V9 - L-arabinose transporter - Corynebacterium glutamicum - 12 TMS

2.A.1.1.117  Glucose transporter Rco-3 or MoST1. MoST1 plays a specific role in conidiation and mycelial melanization which is not shared by other hexose transporter family members in M. oryzae (Saitoh et al. 2013).
Example: MoST1 of Magnaporthe oryzae [Fungi]
Substrates: glucose
Protein: G4N740 - Glucose transporter rco-3 - Magnaporthe oryzae (strain 70-15 / ATCC MYA-4617 / FGSC 8958) (Rice blast fungus) - 12 TMS

2.A.1.1.118  MFS porter of 435 aas
Example: MFS porter of Sulfolobus solfataricus [Crenarchaea]
Protein: Q97xw7 - Saccharolobus solfataricus

2.A.1.1.119  The galacturonic acid (galacturonate) uptake porter, GatA, of 518 aas and 12 TMSs (Sloothaak et al. 2014).
Example: GatA of Aspergillus niger [Fungi]
Substrates: galacturonate
Protein: A2R3H2 - Putative uncharacterized protein An14g04280 - Aspergillus niger (strain CBS 513.88 / FGSC A1513) - 12 TMS